# soficitinib
Type: synthetic organic

Targets:
Janus kinase 2 [JAK2] (inhibitor, inhibition; pIC50 8.9; human)
tyrosine kinase 2 [TYK2] (inhibitor, inhibition; pIC50 9.3; human)